Relations of Homo sapiens CCSAP in Comparative Toxicogenomics Database, through Pathway Commons
This database curates links between chemicals and genes. Its gene-to-gene pairs are inferred by rule, often only because both genes are linked to the same chemical, so the cited papers may not show a direct effect.

CCSAP has its state changed by AQP7 [PMID 11972053, 32406909]; AQP9 [PMID 11972053, 19341753, 32406909]; AS3MT [PMID 28537708, 32406909]; CTSL [PMID 23968587, 32406909]; GSTO1 [PMID 16930657, 32406909]; PNP [PMID 12928150, 19248796, 32406909]; SLCO1B1 [PMID 16479312, 32406909].
CCSAP is affected by 17beta-hydroxy-5alpha-androstan-3-one [PMID 29581250]; 2-palmitoylglycerol [PMID 37199045]; 4,4'-sulfonyldiphenol [PMID 31601247]; FR900359 [PMID 37730182]; FREE Fe [PMID 20368581]; Iron [PMID 20368581]; N(alpha)-methyl-L-tryptophan [PMID 31054353]; all-trans-retinoic acid [PMID 33167477]; aristolochic acid A [PMID 33212167]; arsenite(3-) [PMID 32406909]; benzo[a]pyrene [PMID 27901495]; bisphenol A [PMID 25047013, 31601247]; calcitriol [PMID 21592394]; cisplatin [PMID 27392435]; disodium selenite [PMID 18175754]; formaldehyde [PMID 23649840]; fulvestrant [PMID 31601247]; gallic acid [PMID 34408198]; hydrogen peroxide [PMID 18951874]; hydroquinone [PMID 31256213]; paracetamol [PMID 21420995, 29067470, 33387578]; sunitinib [PMID 31533062]; testosterone [PMID 21592394]; torcetrapib [PMID 23228038]; tris(2-butoxyethyl) phosphate [PMID 29024780].
CCSAP is affected by urethane [PMID 28818685]; valproic acid [PMID 28001369].
CCSAP is in a complex with G3BP1.